Relations of Homo sapiens BBS1 in Comparative Toxicogenomics Database, through Pathway Commons
This database curates links between chemicals and genes. Its gene-to-gene pairs are inferred by rule, often only because both genes are linked to the same chemical, so the cited papers may not show a direct effect.

BBS1 has its expression controlled by INS [PMID 28628672].
BBS1 is affected by 3-isobutyl-1-methyl-7H-xanthine [PMID 28628672]; Resveratrol [PMID 19167446]; acrylamide [PMID 32763439]; aflatoxin B1 [PMID 19770486, 21641981]; atrazine [PMID 22378314]; benzo[a]pyrene [PMID 27901495]; bisphenol F [PMID 28628672]; butanal [PMID 26079696]; cadmium dichloride [PMID 24527689]; cisplatin [PMID 27392435]; copper(II) sulfate [PMID 19549813]; coumestrol [PMID 19167446]; cyclosporin A [PMID 25562108]; dexamethasone [PMID 28628672]; dicrotophos [PMID 28302478]; doxorubicin [PMID 29803840]; ethyl methanesulfonate [PMID 23649840]; formaldehyde [PMID 23649840]; indometacin [PMID 28628672]; methyl methanesulfonate [PMID 23649840]; methylmercury chloride [PMID 28001369]; paracetamol [PMID 26690555, 33387578].